Pathway figure: MiR-146a targets CD147 in ALK+ ALCL promoting increased energy metabolism
Paper: CD147 a direct target of miR-146a supports energy metabolism and promotes tumor growth in ALK+ ALCL. Ivonne-Aidee Montes-Mojarro, et al. Leukemia. 2022;36(8):2050-2063. PMC9343252, F7
Automatic matches of the figure's words to Homo sapiens gene names (unchecked): MIR135B, STAT3, CEBPB, ALK
Automatic matches of the figure's words to Mus musculus gene names (unchecked): mct1, Mir135b, Stat3, Cebpb, Alk

Caption: NPM-ALK promotes CD147 expression by downregulation of miR-146a and overexpression of C/EBPβ through the STAT3 signaling pathway []. CD147 promotes tumor growth and invasion by enhancing aerobic glycolysis in ALK+ ALCL.
